# DLX2
Type: protein
Organism: Homo sapiens
Identifier: Q07687
Protein name: Homeobox protein DLX-2

Curated causal relations that act on it:
- MSX1 (Homeobox protein MSX-1) down-regulates the activity of DLX2 by binding.
  Evidence (PMID 9111364; Mus musculus, NIH-3T3 cell; 2): We demonstrate that dimerization by Msx and Dlx proteins is mediated through their homeodomains and that the residues required for this interaction correspond to those necessary for DNA binding. Unlike most other known examples of homeoprotein interactions, association of Msx and Dlx proteins does not promote cooperative DNA binding; instead, dimerization and DNA binding are mutually exclusive activities. Msx proteins act as transcriptional repressors and Dlx proteins act as activators, while in combination, Msx and Dlx proteins counteract each other's transcriptional activities.
- MSX2 (Homeobox protein MSX-2) down-regulates the activity of DLX2 by binding.
  Evidence (PMID 9111364; Mus musculus, CAL-51 cell; 2): We demonstrate that dimerization by Msx and Dlx proteins is mediated through their homeodomains and that the residues required for this interaction correspond to those necessary for DNA binding. Unlike most other known examples of homeoprotein interactions, association of Msx and Dlx proteins does not promote cooperative DNA binding; instead, dimerization and DNA binding are mutually exclusive activities. Msx proteins act as transcriptional repressors and Dlx proteins act as activators, while in combination, Msx and Dlx proteins counteract each other's transcriptional activities.